Curated chemical-gene interactions, Comparative Toxicogenomics Database (part 1 of 2)
Organism: Rattus norvegicus

The compound results in increased expression of mRNA:
- Gsr, Il10, Nfe2l2, Sod2 (PMID 32116774)
- Cldn11, Gja1, Ocln (PMID 37071259)
- Bcl2 (PMID 18817789)

The compound results in increased expression of protein:
- Cldn11, Gja1, Ocln (PMID 37071259)
- Il10 (PMID 32116774)

The compound results in decreased susceptibility to protein:
- App (PMID 22186599)

The compound results in increased activity of protein:
- Ldhc (PMID 33548410)

The compound affects the expression of protein:
- Sod2 (PMID 22083459)

Interactions in context:
- the compound inhibits the reaction [Cyclophosphamide results in increased activity of ACHE protein] (PMID 39209270)
- [Biotin co-treated with the compound] inhibits the reaction [Aluminum Chloride results in decreased phosphorylation of AKT1 protein] (PMID 32383521)
- [Biotin co-treated with the compound] inhibits the reaction [Aluminum Chloride results in increased cleavage of AKT1 protein] (PMID 32383521)
- the compound inhibits the reaction [Aluminum Chloride results in decreased phosphorylation of AKT1 protein] (PMID 32383521)
- the compound inhibits the reaction [Aluminum Chloride results in increased cleavage of AKT1 protein] (PMID 32383521)
- the compound inhibits the reaction [Atorvastatin results in decreased phosphorylation of AKT1 protein] (PMID 27345130)
- the compound inhibits the reaction [Doxorubicin results in decreased phosphorylation of AKT1 protein] (PMID 27087047)
- 2-(4-morpholinyl)-8-phenyl-4H-1-benzopyran-4-one inhibits the reaction [the compound results in decreased susceptibility to APP protein] (PMID 22186599)
- [Biotin co-treated with the compound] inhibits the reaction [Aluminum Chloride results in increased expression of APP protein] (PMID 32383521)
- the compound inhibits the reaction [Aluminum Chloride results in increased expression of APP protein] (PMID 32383521)
- the compound inhibits the reaction [APP protein results in decreased expression of PIK3R1 protein] (PMID 22186599)
- the compound inhibits the reaction [APP protein results in decreased phosphorylation of GSK3B protein] (PMID 22186599)
- the compound inhibits the reaction [APP protein results in increased cleavage of CASP3 protein] (PMID 22186599)
- the compound inhibits the reaction [Doxorubicin results in decreased phosphorylation of BAD protein] (PMID 27087047)
- the compound inhibits the reaction [Doxorubicin results in increased expression of BAK1 protein] (PMID 27087047)
- the compound inhibits the reaction [Cyclophosphamide results in increased expression of BAX protein] (PMID 39209270)
- the compound inhibits the reaction [Doxorubicin results in increased expression of BAX protein] (PMID 27087047)
- the compound inhibits the reaction [lead acetate results in increased expression of BAX mRNA] (PMID 32116774)
- the compound inhibits the reaction [lead acetate results in increased expression of BAX protein] (PMID 32116774)
- [epigallocatechin gallate co-treated with the compound] inhibits the reaction [Cisplatin results in increased expression of BAX protein] (PMID 33393703)
- the compound inhibits the reaction [Cyclophosphamide results in decreased expression of BCL2 protein] (PMID 39209270)
- the compound inhibits the reaction [Doxorubicin results in decreased expression of BCL2 protein] (PMID 27087047)
- the compound inhibits the reaction [lead acetate results in decreased expression of BCL2 mRNA] (PMID 32116774)
- the compound inhibits the reaction [lead acetate results in decreased expression of BCL2 protein] (PMID 32116774)
- [epigallocatechin gallate co-treated with the compound] inhibits the reaction [Cisplatin results in decreased expression of BCL2 protein] (PMID 33393703)
- the compound inhibits the reaction [Doxorubicin results in decreased expression of BCL2L1 protein] (PMID 27087047)
- the compound inhibits the reaction [Cyclophosphamide results in decreased expression of BDNF protein] (PMID 39209270)
- the compound inhibits the reaction [Cyclophosphamide results in increased cleavage of CASP3 protein] (PMID 39209270)
- the compound inhibits the reaction [Doxorubicin results in increased expression of CASP3 protein] (PMID 27087047)
- the compound inhibits the reaction [lead acetate results in increased activity of CASP3 protein] (PMID 32116774)
- the compound inhibits the reaction [lead acetate results in increased expression of CASP3 mRNA] (PMID 32116774)
- the compound inhibits the reaction [Vincristine results in increased expression of CASP3 protein] (PMID 34939713)
- [epigallocatechin gallate co-treated with the compound] inhibits the reaction [Cisplatin results in increased cleavage of CASP3 protein] (PMID 33393703)
- the compound inhibits the reaction [Doxorubicin results in increased expression of CASP8 protein] (PMID 27087047)
- the compound inhibits the reaction [Doxorubicin results in increased expression of CASP9 protein] (PMID 27087047)
- the compound inhibits the reaction [6-hydroxy-5-((p- sulfophenyl)azo)-2-naphthalenesulfonic acid disodium salt results in increased expression of CAT mRNA] (PMID 38992260)
- the compound inhibits the reaction [Cadmium Chloride results in decreased activity of CAT protein] (PMID 19958828)
- the compound inhibits the reaction [Cisplatin results in decreased activity of CAT protein] (PMID 25382014)
- the compound inhibits the reaction [Cyclophosphamide results in decreased activity of CAT protein] (PMID 39209270)
- the compound inhibits the reaction [Dichlorvos results in decreased activity of CAT protein] (PMID 29143438)
- the compound inhibits the reaction [lead acetate results in decreased activity of CAT protein] (PMID 32116774)
- the compound inhibits the reaction [lead acetate results in decreased expression of CAT mRNA] (PMID 32116774)
- [epigallocatechin gallate co-treated with the compound] inhibits the reaction [Cisplatin results in decreased activity of CAT protein] (PMID 25382014)
- [Quercetin co-treated with the compound] inhibits the reaction [Streptozocin results in increased activity of CAT protein] (PMID 12242689)
- [Vitamin E co-treated with the compound] inhibits the reaction [Cadmium Chloride results in decreased activity of CAT protein] (PMID 19958828)
- [Vitamin E co-treated with the compound] results in increased activity of CAT protein (PMID 19958828)
- the compound inhibits the reaction [Doxorubicin results in increased expression of CCN2 protein] (PMID 27087047)
- the compound inhibits the reaction [Doxorubicin results in increased expression of COL1A1 protein] (PMID 27087047)
- the compound inhibits the reaction [Cyclophosphamide results in decreased expression of CTNNB1 protein] (PMID 39209270)
- the compound inhibits the reaction [lead acetate results in increased expression of CYCS mRNA] (PMID 33856607)
- the compound inhibits the reaction [Doxorubicin results in increased expression of FADD protein] (PMID 27087047)
- the compound inhibits the reaction [Doxorubicin results in increased expression of FASLG protein] (PMID 27087047)
- the compound inhibits the reaction [Chlorpromazine results in decreased activity of G6PD protein] (PMID 33548410)
- [Taurine co-treated with the compound] inhibits the reaction [Chlorpromazine results in decreased activity of G6PD protein] (PMID 33548410)
- [Taurine co-treated with the compound] results in increased activity of G6PD protein (PMID 33548410)
- [Oxygen co-treated with the compound] results in decreased expression of GFAP protein (PMID 35212449)
- the compound inhibits the reaction [Risperidone results in increased expression of and results in increased secretion of GGT1 protein] (PMID 27387968)
- the compound inhibits the reaction [Risperidone results in increased expression of and results in increased secretion of GOT1 protein] (PMID 27387968)
- the compound inhibits the reaction [Risperidone results in increased expression of and results in increased secretion of GPT protein] (PMID 27387968)
- the compound inhibits the reaction [sodium arsenite results in increased expression of GPT protein] (PMID 27174133)
- [epigallocatechin gallate co-treated with the compound] inhibits the reaction [Cisplatin results in increased activity of GPT protein] (PMID 33393703)
- the compound inhibits the reaction [6-hydroxy-5-((p- sulfophenyl)azo)-2-naphthalenesulfonic acid disodium salt results in increased expression of GPX1 mRNA] (PMID 38992260)
- the compound inhibits the reaction [lead acetate results in decreased expression of GPX1 mRNA] (PMID 32116774)
- [Sodium Selenite co-treated with the compound] inhibits the reaction [Cadmium Chloride results in decreased activity of GPX1 protein] (PMID 37967787)
- the compound inhibits the reaction [Cyclophosphamide results in decreased phosphorylation of GSK3B protein] (PMID 39209270)
- the compound inhibits the reaction [Cadmium Chloride results in decreased activity of GSR protein] (PMID 19958828)
- the compound inhibits the reaction [lead acetate results in decreased activity of GSR protein] (PMID 32116774)
- the compound inhibits the reaction [lead acetate results in decreased expression of GSR mRNA] (PMID 32116774)
- [epigallocatechin gallate co-treated with the compound] inhibits the reaction [Cisplatin results in decreased activity of GSR protein] (PMID 33393703)
- [Vitamin E co-treated with the compound] inhibits the reaction [Cadmium Chloride results in decreased activity of GSR protein] (PMID 19958828)
- [Vitamin E co-treated with the compound] results in increased activity of GSR protein (PMID 19958828)
- the compound inhibits the reaction [lead acetate results in increased expression of HMOX1 mRNA] (PMID 32116774)
- the compound inhibits the reaction [lead acetate results in increased expression of HMOX1 protein] (PMID 32116774)
- the compound inhibits the reaction [sodium arsenite results in decreased expression of HMOX1 mRNA] (PMID 27174133)
- the compound inhibits the reaction [lead acetate results in decreased expression of IL10 mRNA] (PMID 32116774)
- the compound inhibits the reaction [lead acetate results in decreased expression of IL10 protein] (PMID 32116774)
- [Biotin co-treated with the compound] inhibits the reaction [Aluminum Chloride results in increased expression of IL1B protein] (PMID 32383521)
- the compound inhibits the reaction [Aluminum Chloride results in increased expression of IL1B protein] (PMID 32383521)
- the compound inhibits the reaction [lead acetate results in increased expression of IL1B mRNA] (PMID 32116774)
- the compound inhibits the reaction [lead acetate results in increased expression of IL1B protein] (PMID 32116774)
- the compound inhibits the reaction [Vincristine results in increased expression of IL1B protein] (PMID 34939713)
- [Sodium Selenite co-treated with the compound] inhibits the reaction [Cadmium Chloride results in increased expression of IL1B protein] (PMID 37967787)
- [Biotin co-treated with the compound] inhibits the reaction [Aluminum Chloride results in increased expression of IL6 protein] (PMID 32383521)
- the compound inhibits the reaction [Aluminum Chloride results in increased expression of IL6 protein] (PMID 32383521)
- [Biotin co-treated with the compound] inhibits the reaction [Aluminum Chloride affects the phosphorylation of IRS1 protein] (PMID 32383521)
- the compound inhibits the reaction [Aluminum Chloride affects the phosphorylation of IRS1 protein] (PMID 32383521)
- the compound inhibits the reaction [Chlorpromazine results in decreased activity of LDHC protein] (PMID 33548410)
- [Taurine co-treated with the compound] inhibits the reaction [Chlorpromazine results in decreased activity of LDHC protein] (PMID 33548410)
- [Taurine co-treated with the compound] results in increased activity of LDHC protein (PMID 33548410)
- [Sodium Selenite co-treated with the compound] inhibits the reaction [Cadmium Chloride results in increased phosphorylation of MAPK1 protein] (PMID 37967787)
- [Sodium Selenite co-treated with the compound] inhibits the reaction [Cadmium Chloride results in increased phosphorylation of MAPK14 protein] (PMID 37967787)
- [Sodium Selenite co-treated with the compound] inhibits the reaction [Cadmium Chloride results in increased phosphorylation of MAPK8 protein] (PMID 37967787)
- the compound inhibits the reaction [Cyclophosphamide results in decreased expression of MKI67 protein] (PMID 39209270)
- the compound inhibits the reaction [Doxorubicin results in increased expression of MMP2 protein] (PMID 27087047)
- the compound inhibits the reaction [Doxorubicin results in increased expression of MMP9 protein] (PMID 27087047)
- the compound inhibits the reaction [Methotrexate results in increased activity of MPO protein] (PMID 33745333)
- the compound inhibits the reaction [lead acetate results in decreased expression of MT3 mRNA] (PMID 33856607)
- the compound inhibits the reaction [lead acetate results in decreased expression of MT3 protein] (PMID 33856607)
- the compound inhibits the reaction [Vincristine results in increased expression of NEFL protein] (PMID 34939713)
- the compound inhibits the reaction [lead acetate affects the localization of NFE2L2 protein] (PMID 32116774)
- the compound inhibits the reaction [lead acetate results in decreased expression of NFE2L2 mRNA] (PMID 32116774)
- the compound inhibits the reaction [sodium arsenite results in decreased expression of NFE2L2 mRNA] (PMID 27174133)
- the compound inhibits the reaction [Vincristine results in decreased expression of NFE2L2 mRNA] (PMID 34939713)
- the compound inhibits the reaction [lead acetate results in increased expression of NOS2 mRNA] (PMID 32116774)
- [Sodium Selenite co-treated with the compound] inhibits the reaction [Cadmium Chloride results in increased expression of PTGS2 protein] (PMID 37967787)
- the compound inhibits the reaction [Vincristine results in increased expression of RELA protein] (PMID 34939713)
- [Sodium Selenite co-treated with the compound] inhibits the reaction [Cadmium Chloride results in increased expression of RELA protein] (PMID 37967787)
- the compound inhibits the reaction [Vincristine results in increased expression of SARM1 mRNA] (PMID 34939713)
- [Sodium Selenite co-treated with the compound] inhibits the reaction [Cadmium Chloride results in decreased expression of SCARB1 protein] (PMID 37967787)
- the compound inhibits the reaction [sodium arsenite results in increased expression of SMAD3 mRNA] (PMID 27174133)
- the compound inhibits the reaction [Dichlorvos promotes the reaction [SNCA protein binds to SNCA protein]] (PMID 21843543)
- the compound inhibits the reaction [6-hydroxy-5-((p- sulfophenyl)azo)-2-naphthalenesulfonic acid disodium salt results in increased expression of SOD1 mRNA] (PMID 38992260)
- [Sodium Selenite co-treated with the compound] inhibits the reaction [Cadmium Chloride results in decreased activity of SOD1 protein] (PMID 37967787)
- the compound inhibits the reaction [lead acetate results in decreased expression of SOD2 mRNA] (PMID 32116774)
- the compound inhibits the reaction [6-hydroxy-5-((p- sulfophenyl)azo)-2-naphthalenesulfonic acid disodium salt results in decreased expression of STAR mRNA] (PMID 38992260)
- [Sodium Selenite co-treated with the compound] inhibits the reaction [Cadmium Chloride results in decreased expression of STAR protein] (PMID 37967787)
- the compound inhibits the reaction [Doxorubicin results in increased expression of TGFB1 protein] (PMID 27087047)
- the compound inhibits the reaction [sodium arsenite results in increased expression of TGFB1 mRNA] (PMID 27174133)
- [Biotin co-treated with the compound] inhibits the reaction [Aluminum Chloride results in increased expression of TNF protein] (PMID 32383521)
- the compound inhibits the reaction [Aluminum Chloride results in increased expression of TNF protein] (PMID 32383521)
- the compound inhibits the reaction [lead acetate results in increased expression of TNF mRNA] (PMID 32116774)
- the compound inhibits the reaction [lead acetate results in increased expression of TNF protein] (PMID 32116774)
- the compound inhibits the reaction [Vincristine results in increased expression of TNF protein] (PMID 34939713)
- [Sodium Selenite co-treated with the compound] inhibits the reaction [Cadmium Chloride results in increased expression of TNF protein] (PMID 37967787)
- [epigallocatechin gallate co-treated with the compound] inhibits the reaction [Cisplatin results in increased phosphorylation of TP53 protein] (PMID 33393703)
- the compound inhibits the reaction [Cyclophosphamide results in decreased expression of WNT3A protein] (PMID 39209270)

Effects on cell and tissue processes:
- the compound inhibits the reaction [Chlorpromazine results in decreased 3beta-hydroxysteroid dehydrogenase activity], in Testis (PMID 33548410)
- [Taurine co-treated with the compound] inhibits the reaction [Chlorpromazine results in decreased 3beta-hydroxysteroid dehydrogenase activity], in Testis (PMID 33548410)
- [Taurine co-treated with the compound] results in increased 3beta-hydroxysteroid dehydrogenase activity, in Testis (PMID 33548410)
- the compound inhibits the reaction [Chlorpromazine results in decreased acrosome reaction], in Epididymis, Spermatozoa (PMID 33548410)
- [Taurine co-treated with the compound] inhibits the reaction [Chlorpromazine results in decreased acrosome reaction], in Epididymis, Spermatozoa (PMID 33548410)
- [epigallocatechin gallate co-treated with the compound] inhibits the reaction [Cisplatin results in increased alkaline phosphatase activity], in Serum (PMID 33393703)
- the compound inhibits the reaction [Cyclophosphamide results in increased apoptotic chromosome condensation], in Hippocampus (PMID 39209270)
- [epigallocatechin gallate co-treated with the compound] inhibits the reaction [Cisplatin results in increased apoptotic chromosome condensation], in Hepatocytes (PMID 33393703)
- the compound inhibits the reaction [Doxorubicin results in increased apoptotic process], in Myocytes, Cardiac (PMID 27087047)
- the compound inhibits the reaction [sodium arsenite results in increased apoptotic process], in Heart (PMID 27174133)
- [epigallocatechin gallate co-treated with the compound] inhibits the reaction [Cisplatin results in increased apoptotic process], in Liver, Cell Nucleus (PMID 33393703)
- the compound inhibits the reaction [Chlorpromazine results in decreased ATPase-coupled intramembrane lipid transporter activity], in Testis (PMID 33548410)
- the compound results in increased ATPase-coupled intramembrane lipid transporter activity, in Testis (PMID 33548410)
- [Taurine co-treated with the compound] inhibits the reaction [Chlorpromazine results in decreased ATPase-coupled intramembrane lipid transporter activity], in Testis (PMID 33548410)
- [Taurine co-treated with the compound] results in increased ATPase-coupled intramembrane lipid transporter activity, in Testis (PMID 33548410)
- the compound inhibits the reaction [Atorvastatin results in decreased ATP biosynthetic process], in Muscles (PMID 27345130)
- [the compound results in decreased multicellular organismal response to stress] which affects behavior (PMID 29291430)
- Fluoxetine promotes the reaction [[the compound results in decreased multicellular organismal response to stress] which affects behavior] (PMID 29291430)
- the compound inhibits the reaction [Chlorpromazine results in decreased calcium-dependent ATPase activity], in Testis (PMID 33548410)
- the compound results in increased calcium-dependent ATPase activity, in Testis (PMID 33548410)
- [Taurine co-treated with the compound] inhibits the reaction [Chlorpromazine results in decreased calcium-dependent ATPase activity], in Testis (PMID 33548410)
- [Taurine co-treated with the compound] results in increased calcium-dependent ATPase activity, in Testis (PMID 33548410)
- the compound inhibits the reaction [Chlorpromazine results in decreased cellular metabolic process], in Epididymis, Spermatozoa (PMID 33548410)
- [Taurine co-treated with the compound] inhibits the reaction [Chlorpromazine results in decreased cellular metabolic process], in Epididymis, Spermatozoa (PMID 33548410)
- the compound inhibits the reaction [Cisplatin results in increased cellular response to cisplatin], in PC12 Cells (PMID 23434506)
- the compound inhibits the reaction [Cisplatin results in increased cellular response to DNA damage stimulus], in PC12 Cells (PMID 23434506)
- [epigallocatechin gallate co-treated with the compound] inhibits the reaction [[Cisplatin results in increased cellular response to DNA damage stimulus] which results in increased abundance of 8-Hydroxy-2'-Deoxyguanosine], in Liver, Mitochondria (PMID 33393703)
- the compound inhibits the reaction [[Matrines affects cellular response to oxidative stress] which results in increased abundance of Malondialdehyde], in Heart, Cells, Cultured (PMID 38723914)
- the compound inhibits the reaction [sodium arsenite results in increased cholesterol biosynthetic process], in Serum (PMID 27174133)
- the compound inhibits the reaction [[lead acetate affects cholesterol metabolic process] which results in increased abundance of Cholesterol], in Serum (PMID 33856607)
- the compound inhibits the reaction [Cyclophosphamide results in decreased cognition] (PMID 39209270)
- the compound inhibits the reaction [Cisplatin results in decreased copper ion homeostasis], in Kidney (PMID 25382014)
- the compound inhibits the reaction [[Cisplatin results in decreased copper ion homeostasis] which results in decreased abundance of Copper], in Kidney (PMID 25382014)
- [epigallocatechin gallate co-treated with the compound] inhibits the reaction [Cisplatin results in decreased copper ion homeostasis], in Kidney (PMID 25382014)
- [epigallocatechin gallate co-treated with the compound] inhibits the reaction [[Cisplatin results in decreased copper ion homeostasis] which results in decreased abundance of Copper], in Kidney (PMID 25382014)
- the compound inhibits the reaction [Atorvastatin results in increased creatine kinase activity], in Serum (PMID 27345130)
- the compound inhibits the reaction [[lead acetate affects creatinine metabolic process] which results in increased abundance of Creatinine], in Serum (PMID 32116774)
- the compound inhibits the reaction [sodium arsenite results in decreased cytochrome-c oxidase activity], in Heart, Mitochondria (PMID 27174133)
- [epigallocatechin gallate co-treated with the compound] inhibits the reaction [Cisplatin results in decreased cytochrome-c oxidase activity], in Liver, Mitochondria (PMID 33393703)
- the compound inhibits the reaction [[Cyclophosphamide results in increased detection of oxidative stress] which results in decreased activity of CAT protein], in Hippocampus (PMID 39209270)
- the compound inhibits the reaction [[Cyclophosphamide results in increased detection of oxidative stress] which results in increased abundance of Malondialdehyde], in Hippocampus (PMID 39209270)
- the compound inhibits the reaction [[lead acetate results in increased detection of oxidative stress] which results in decreased abundance of Glutathione], in Kidney (PMID 32116774)
- the compound inhibits the reaction [[lead acetate results in increased detection of oxidative stress] which results in increased abundance of Malondialdehyde], in Kidney (PMID 32116774)
- the compound inhibits the reaction [[lead acetate results in increased detection of oxidative stress] which results in increased abundance of Nitric Oxide], in Kidney (PMID 32116774)
- the compound inhibits the reaction [Methotrexate results in increased detection of oxidative stress], in Uterus (PMID 33745333)
- the compound inhibits the reaction [Methotrexate results in increased detection of oxidative stress], in Ovary (PMID 33745333)
- the compound inhibits the reaction [[Vincristine results in increased detection of oxidative stress] which results in increased abundance of 8-Hydroxy-2'-Deoxyguanosine], in Sciatic Nerve (PMID 34939713)
- the compound inhibits the reaction [[Vincristine results in increased detection of oxidative stress] which results in increased abundance of Malondialdehyde], in Sciatic Nerve (PMID 34939713)
- the compound inhibits the reaction [[Vincristine results in increased detection of temperature stimulus involved in sensory perception of pain] which results in increased sensory perception of cold stimulus], in Foot (PMID 34939713)
- the compound inhibits the reaction [[Vincristine results in increased detection of temperature stimulus involved in sensory perception of pain] which results in increased sensory perception of hot stimulus], in Tail (PMID 34939713)
- the compound inhibits the reaction [Chlorpromazine results in decreased estradiol 17-beta-dehydrogenase activity], in Testis (PMID 33548410)
- [Taurine co-treated with the compound] inhibits the reaction [Chlorpromazine results in decreased estradiol 17-beta-dehydrogenase activity], in Testis (PMID 33548410)
- [Taurine co-treated with the compound] results in increased estradiol 17-beta-dehydrogenase activity, in Testis (PMID 33548410)
- the compound inhibits the reaction [6-hydroxy-5-((p- sulfophenyl)azo)-2-naphthalenesulfonic acid disodium salt results in increased glial cell proliferation], in Prefrontal Cortex, Neuroglia (PMID 35293019)
- the compound inhibits the reaction [Patulin results in increased glutathione biosynthetic process], in Kidney, Epithelial Cells, Cell Line (PMID 30266311)
- the compound inhibits the reaction [sodium arsenite results in decreased glutathione biosynthetic process], in Heart (PMID 27174133)
- the compound results in increased glutathione biosynthetic process, in Kidney, Epithelial Cells, Cell Line (PMID 30266311)
- the compound inhibits the reaction [Risperidone results in increased glutathione catabolic process], in Hepatocytes (PMID 27387968)
- the compound inhibits the reaction [Risperidone results in increased glutathione catabolic process], in Liver (PMID 27387968)
- [Biotin co-treated with the compound] inhibits the reaction [[Aluminum Chloride affects glutathione metabolic process] which results in decreased abundance of Glutathione], in Brain (PMID 32383521)
- the compound inhibits the reaction [[Aluminum Chloride affects glutathione metabolic process] which results in decreased abundance of Glutathione], in Brain (PMID 32383521)
- the compound inhibits the reaction [Cisplatin results in increased glutathione metabolic process], in Kidney (PMID 25382014)
- the compound inhibits the reaction [[Cisplatin results in increased glutathione metabolic process] which results in decreased abundance of Glutathione], in Kidney (PMID 25382014)
- the compound inhibits the reaction [Dichlorvos results in increased glutathione metabolic process], in Liver, Hepatocytes, Cells, Cultured (PMID 29143438)
- the compound inhibits the reaction [[Dichlorvos results in increased glutathione metabolic process] which results in decreased abundance of Glutathione], in Liver, Hepatocytes, Cells, Cultured (PMID 29143438)
- the compound inhibits the reaction [[Dichlorvos results in increased glutathione metabolic process] which results in increased abundance of Glutathione Disulfide], in Liver, Hepatocytes, Cells, Cultured (PMID 29143438)
- the compound inhibits the reaction [Lipopolysaccharides affects glutathione metabolic process], in Brain (PMID 11401418)
- the compound inhibits the reaction [[Lipopolysaccharides affects glutathione metabolic process] which results in decreased abundance of Glutathione], in Brain (PMID 11401418)
- the compound inhibits the reaction [[Matrines affects glutathione metabolic process] which results in decreased abundance of Glutathione], in Heart, Cells, Cultured (PMID 38723914)
- the compound inhibits the reaction [[Methotrexate affects glutathione metabolic process] which results in decreased abundance of Glutathione], in Ovary (PMID 33745333)
- the compound inhibits the reaction [[Methotrexate affects glutathione metabolic process] which results in decreased abundance of Glutathione], in Uterus (PMID 33745333)
- the compound inhibits the reaction [[Vincristine affects glutathione metabolic process] which results in decreased abundance of Glutathione], in Sciatic Nerve (PMID 34939713)
- [epigallocatechin gallate co-treated with the compound] inhibits the reaction [[Cisplatin affects glutathione metabolic process] which results in decreased abundance of Glutathione], in Liver, Mitochondria (PMID 33393703)
- [epigallocatechin gallate co-treated with the compound] inhibits the reaction [Cisplatin results in increased glutathione metabolic process], in Kidney (PMID 25382014)
- [epigallocatechin gallate co-treated with the compound] inhibits the reaction [[Cisplatin results in increased glutathione metabolic process] which results in decreased abundance of Glutathione], in Kidney (PMID 25382014)

Compound: coenzyme Q10 (MeSH C024989)
